Ccng2 (MGI:MGI:1095734)
GO-CAM causal activity model. Organism: Mus musculus.

Annotated activities:
- Ccng2 acts causally upstream of or within regulation of cell cycle [direct assay: PMID 12930811]